# RutR regulon

Organism: Photobacterium profundum SS9
Source: RegPrecise 3
Regulator type: Transcription factor
Regulation mode: repressor
Size: 4 genes in 1 operons
Method: comparative genomics reconstruction; positions are relative to the first gene's start codon

Regulated operons:
- xdhA-xdhB-xdhC-guaD. Sites: AGTTGACTAAAAAGTCAGCT at -74 (score 5.6); TATTGACTCAAAGGTCAGAA at -47 (score 5.9). Genes: xdhA (PBPRA2243): Xanthine dehydrogenase, iron-sulfur cluster and FAD-binding subunit A (1.17.1.4); xdhB (PBPRA2244): Xanthine dehydrogenase, molybdenum binding subunit (EC 1.17.1.4); xdhC (PBPRA2245): XdhC protein (assists in molybdopterin insertion into xanthine dehydrogenase); guaD (PBPRA2246): Guanine deaminase (EC 3.5.4.3).

Biological process: Pyrimidine utilization
Effector: Uracil
Regulator family: TetR
Regulator locus tag: PBPRA2268
Regulog: RutR - Vibrionales
